RHEA:36327: adenylate dimethylallyltransferase (ADP/ATP-dependent)

Enzyme classification: EC 2.5.1.112, adenylate dimethylallyltransferase (ADP/ATP-dependent)
Equation: dimethylallyl diphosphate + ADP = N(6)-(dimethylallyl)adenosine 5'-diphosphate + diphosphate
Left side:
- dimethylallyl diphosphate [prenyl diphosphate(3−)]: CHEBI:57623; formula C5H9O7P2, charge -3; SMILES CC(C)=CCOP(=O)([O-])OP(=O)([O-])[O-]
- ADP [ADP(3−)]: CHEBI:456216; formula C10H12N5O10P2, charge -3; SMILES Nc1ncnc2c1ncn2[C@@H]1O[C@H](COP(=O)([O-])OP(=O)([O-])[O-])[C@@H](O)[C@H]1O
Right side:
- N(6)-(dimethylallyl)adenosine 5'-diphosphate [N6-(dimethylallyl)adenosine 5'-diphosphate(3−)]: CHEBI:73533; formula C15H20N5O10P2, charge -3; SMILES CC(C)=CCNc1ncnc2c1ncn2[C@@H]1O[C@H](COP(=O)([O-])OP(=O)([O-])[O-])[C@@H](O)[C@H]1O
- diphosphate [diphosphate(3−)]: CHEBI:33019; formula HO7P2, charge -3; SMILES O=P([O-])([O-])OP(=O)([O-])O
Reaction SMILES (left to right): CC(C)=CCOP(=O)([O-])OP(=O)([O-])[O-].NC1=NC=NC2=C1N=CN2[C@@H]1O[C@H](COP(=O)([O-])OP(=O)([O-])[O-])[C@@H](O)[C@H]1O>>CC(C)=CCNC1=NC=NC2=C1N=CN2[C@@H]1O[C@H](COP(=O)([O-])OP(=O)([O-])[O-])[C@@H](O)[C@H]1O.O=P([O-])([O-])OP(=O)([O-])O
Status: approved, chemically balanced.
Gene Ontology function: GO:0052622 ATP/ADP dimethylallyltransferase activity
Cross-references: MetaCyc RXN-4305; KEGG R08052

Enzymes curated in Swiss-Prot (8 proteins, 2 organisms):
- Arabidopsis thaliana (Mouse-ear cress): IPT3, Adenylate isopentenyltransferase 3, chloroplastic (Q93WC9); IPT7, Adenylate isopentenyltransferase 7, mitochondrial (Q94ID1); IPT5, Adenylate isopentenyltransferase 5, chloroplastic (Q94ID2; experimental; PMID:11479373); IPT1, Adenylate isopentenyltransferase 1, chloroplastic (Q94ID3; experimental; PMID:11313355, PMID:15998742); IPT6, Adenylate isopentenyltransferase 6, chloroplastic (Q9C6L1); IPT8, Adenylate isopentenyltransferase 8, chloroplastic (Q9LJL4); IPT4, Adenylate isopentenyltransferase 4 (Q9SB60; experimental; PMID:11479373)
- Humulus lupulus (European hop): AIPT, Adenylate isopentenyltransferase (Q5GHF7; experimental; PMID:15381407)

Literature: PMID:11479373, PMID:11313355, PMID:15381407
